AM 1241
Rattus norvegicus, Comparative Toxicogenomics Database, MeSH C439263

Interactions in context:
- AM 1241 inhibits the reaction [Thioacetamide results in increased expression of ACTA2 mRNA] (PMID 33503444)
- AM 1241 inhibits the reaction [Thioacetamide results in decreased expression of ALB protein] (PMID 33503444)
- AM 1241 inhibits the reaction [Thioacetamide results in decreased expression of CDH1 protein] (PMID 33503444)
- [AM 1241 binds to and results in increased activity of CNR2 protein] which results in decreased susceptibility to Paclitaxel (PMID 18664590)
- SR 144528 inhibits the reaction [[AM 1241 binds to and results in increased activity of CNR2 protein] which results in decreased susceptibility to Paclitaxel] (PMID 18664590)
- AM 1241 inhibits the reaction [Thioacetamide results in increased expression of GPT protein] (PMID 33503444)
- AM 1241 inhibits the reaction [Thioacetamide results in increased expression of IL1B protein] (PMID 33503444)
- AM 1241 inhibits the reaction [Thioacetamide results in increased expression of IL6 protein] (PMID 33503444)
- AM 1241 inhibits the reaction [Thioacetamide results in increased expression of RELA protein] (PMID 33503444)
- AM 1241 inhibits the reaction [Thioacetamide results in increased expression of TGFB1 mRNA] (PMID 33503444)
- AM 1241 inhibits the reaction [Thioacetamide results in increased expression of TLR4 mRNA] (PMID 33503444)
- AM 1241 inhibits the reaction [Thioacetamide results in increased expression of TNF protein] (PMID 33503444)
- TRPA1 affects the reaction [AM 1241 results in increased abundance of Calcium] (PMID 18234885)
- AM 1241 inhibits the reaction [Thioacetamide results in increased expression of VIM protein] (PMID 33503444)

Effects on cell and tissue processes:
- AM 1241 inhibits the reaction [Thioacetamide results in increased apoptotic process], in Hepatocytes (PMID 33503444)
- AM 1241 inhibits the reaction [[Thioacetamide affects glutathione metabolic process] which results in decreased abundance of Glutathione], in Liver (PMID 33503444)
- AM 1241 inhibits the reaction [Thioacetamide results in increased inflammatory response], in Liver (PMID 33503444)
- AM 1241 inhibits the reaction [[Thioacetamide affects lipid catabolic process] which results in increased abundance of Malondialdehyde], in Liver (PMID 33503444)
- AM 1241 inhibits the reaction [Thioacetamide results in increased necrotic cell death], in Hepatocytes (PMID 33503444)
- AM 1241 inhibits the reaction [Thioacetamide results in decreased superoxide dismutase activity], in Liver (PMID 33503444)
